OR10G3: pathway-derived functional interactions
Reactome functional interaction network. Organism: Homo sapiens.

OR10G3 is functionally linked, without direction, to [same complex, shared input] GNAL, GNB1, GNG13.